Ortholog: glutamine transport system substrate-binding protein
KEGG ortholog K10036
Symbol: glnH

## Pathways
* ABC transporters (map02010)

## Functional classification
* KEGG Orthology (KO) > Brite Hierarchies > Protein families: signaling and cellular processes > Transporters
* Transporters > ABC transporters, prokaryotic type > Phosphate and amino acid transporters > Glutamine transporter

## Genes in model organisms
* Escherichia coli K-12 MG1655: glnH

## Cross-references
* COG: COG0834
* TC: 3.A.1.3.2 3.A.1.3.25

## References
* Walshaw DL et al. Distribution of a sub-class of bacterial ABC polar amino acid transporter and identification of an N-terminal region involved in solute specificity. FEBS Lett 414:397-401 (1997) PMID:9315727
* Nohno T et al. Cloning and complete nucleotide sequence of the Escherichia coli glutamine permease operon (glnHPQ). Mol Gen Genet 205:260-9 (1986) PMID:3027504
